Pathway figure: Targeting ubiquitin specific proteases (USPs) in cancer immunotherapy: from basic research to preclinical application
Paper: Targeting ubiquitin specific proteases (USPs) in cancer immunotherapy: from basic research to preclinical application. Hongli Gao, et al. J Exp Clin Cancer Res. 2023;42:225. PMC10472646, F3
Text mining of the figure suggests these Homo sapiens genes: CXCL12, USP14, IDO1, SIRT1

Caption: The effect by targeting inhibition of USP14 on anti-tumor immune response: A Inhibit inflammatory response to infection by suppressing CXCL12-mediated CXCL4 de-ubiquitination, reduce CBP abundance and attenuate lipopolysaccharide (LPS)-stimulated TNF‐α and IL‐6 release. B Reverse immune tolerance through decreasing IDO1 protein levels and kynurenine (KYN)/ tryptophan (TRP) ratio, and sensitize tumor cells to anti-PD1 therapy by upregulating PD-1 expression and increasing CD8 + T cells infiltration. C. Delay tumor growth, enhance survival of tumor cells, and sensitize tumor cells to TNFα-mediated cell death, as well as radiation-induced cell death by inhibiting NFκB activity and preventing IκBα degradation, which is a critical inhibitor of the canonical NFκB pathway. D Suppress M2-type macrophages polarization by inhibiting SIRT1/PGC1-a-mediated fatty acid oxidation in macrophages
